Signaling pathway activated by HA-CD44 interaction
A Narrative Review on CD44’s Role in Glioblastoma Invasion, Proliferation, and Tumor Recurrence. Akihiro Inoue, et al. Cancers (Basel). 2023 Oct;15(19). PMC10572085, F3

The signaling pathway activated by HA-CD44 interaction. (a) The signaling pathway from the promotion of the binding of ezerin-radexin-moesin (ERM), ankyrin, and adaptor proteins to the cytoplasmic tail. Binding activates the interaction of CD44 and RAS and RhoGTPase, leading to the promotion of actin polymerization, remodeling of the cytoskeletal architectures, and facilitating cell migration and invasion. In contrast, the oncogenic gene RAS activates mitogen-activated protein kinase (MAPK) and promotes cell proliferation. (b) Signaling pathway activated by receptor tyrosine kinases (RTKs). HA-CD44 interaction activates RTKs, such as ErbB2 and EGFR, which elevate the activities of the non-receptor kinases of the Src family or Ras family GTPase. Such intracellular signaling enhances the activity of downstream signaling pathways, such as MAPK, phosphoinositide 3-kinase (PI3K)/AKT, and focal adhesion kinase (FAK). The former promotes cell proliferation, while the latter two enhance cell migration and invasion. *: activated gene.

Possible Homo sapiens genes, matched automatically to the figure's text: CD44, RAC1, RHO, CDC42, ERBB2, EGFR
